ZNF473 (Homo sapiens): relations recorded in Comparative Toxicogenomics Database
This database curates links between chemicals and genes. Its gene-to-gene pairs are inferred by rule, often only because both genes are linked to the same chemical, so the cited papers may not show a direct effect.

ZNF473 has its expression controlled by INS [PMID 28628672]; TP53 [PMID 19946333].
ZNF473 is affected by (-)-epigallocatechin 3-gallate [PMID 22079256]; 2-methylcholine [PMID 21179406]; 3-isobutyl-1-methyl-7H-xanthine [PMID 28628672]; 4,4'-sulfonyldiphenol [PMID 28628672]; 5-fluorouracil [PMID 15331170]; CGP 52608 [PMID 28238834]; Copper [PMID 20971185]; Licochalcone B [PMID 33647349]; N(alpha)-methyl-L-tryptophan [PMID 31054353]; Silver [PMID 26014281]; Zinc deficiency [PMID 18593933]; acrylamide [PMID 32763439]; aflatoxin B1 [PMID 22100608, 27153756]; all-trans-retinoic acid [PMID 23724009]; aristolochic acid A [PMID 33212167]; atrazine [PMID 22378314]; benzo[a]pyrene [PMID 27901495]; bisphenol A [PMID 36232920]; cobalt dichloride [PMID 19320972]; copper(II) oxide [PMID 22077320]; copper(II) sulfate [PMID 19549813]; cyclosporin A [PMID 20106945, 25562108]; dexamethasone [PMID 28628672]; doxorubicin [PMID 29803840]; ethyl methanesulfonate [PMID 23649840].
ZNF473 is affected by formaldehyde [PMID 23649840]; hydrogen peroxide [PMID 20044591]; indometacin [PMID 28628672]; iron dichloride [PMID 35984750]; methyl methanesulfonate [PMID 23649840]; methylarsonous acid [PMID 23487506]; naphthoquinone [PMID 23811387]; paracetamol [PMID 21420995, 22230336]; potassium chromate [PMID 22079256]; valproic acid [PMID 28001369, 29154799].
ZNF473 is in a complex with RORA.